MNXR202835: carbendazim hydrolysing esterase

Reaction: N-(1H-1,3-benzodiazol-2-yl)carbamate + H(+) + methanol = carbendazim + H2O
Mass and charge balanced.
Compounds:
- N-(1H-1,3-benzodiazol-2-yl)carbamate (MNXM1409528; chebi:228250), C8H6N3O2, charge -1, SMILES O=C([O-])NC1=NC2=C(C=CC=C2)N1
- H(+) (MNXM1; mnx:PROTON), H, charge 1, SMILES [H+]
- methanol (MNXM729799; chebi:17790), CH4O, charge 0, SMILES [H]OC([H])([H])[H]
- carbendazim (MNXM45514; chebi:3392), C9H9N3O2, charge 0, SMILES COC(=O)NC1=NC2=C(C=CC=C2)N1
- H2O (WATER; mnx:WATER), H2O, charge 0, SMILES [H]O[H]
EC numbers: 3.1.1.122 (carbendazim hydrolysing esterase)

The same reaction in each source database:
- KEGG R13239: Carbendazim + H2O <=> N-(1H-1,3-Benzodiazol-2-yl)carbamate + Methanol
- Rhea 78415: carbendazim + H2O = N-(1H-1,3-benzodiazol-2-yl)carbamate + methanol + H(+)
